Relations of Homo sapiens PDE1A in KEGG, through Pathway Commons
These relations were computed from reaction records, so a cited paper may support only one of the underlying steps.

PDE1A catalyses a step that precedes the step catalysed by ACSL4; ACSM5; ACSS2; ADPGK; ASNS; ASS1; CARNS1; FBP1; HLCS; LIPT1; NADSYN1; PPCS; SEPHS1; SLC27A5.